Automatic matches of the figure's words to Homo sapiens gene names (unchecked): SHH, PTCH1, SMO, GLI2, LINC01081, LINC01082, FOXF1, IL1B, COL6A2, GRINA, NOTCH2, PDGFB, ESM1, COL15A1, FLT1, PECAM1, COL18A1, SIRPA

Caption: Epithelial–mesenchymal interactions mediated by Sonic Hedgehog pathway in embryonic lung. FOXF1 expression is regulated by SHH, GLI2, and lncRNAs. Downstream effectors of FOXF1 include notch, collagen and endothelial genes.
Paper: Genomic and Epigenetic Complexity of the FOXF1 Locus in 16q24.1: Implications for Development and Disease. Avinash V. Dharmadhikari, et al. Curr Genomics. 2015 Apr;16(2):107-116. PMC4467301, F1
Pathway figure: Epithelial–mesenchymal interactions mediated by Sonic Hedgehog pathway in embryonic lung
